Coq8a (MGI:MGI:1914676)
Organism: Mus musculus
Type: Gene Ontology causal activity model

Other statements:
- Coq8a (located in mitochondrion) [high throughput direct assay: PMID 18614015]